Pathway figure: Increased matrix stiffness can affect cells in different signaling pathways in colorectal cancer (CRC)
Paper: Matrix Stiffness and Colorectal Cancer. Chongshun Liu, et al. Onco Targets Ther. 2020;13:2747-2755. PMC7131993, F1
Candidate Homo sapiens genes, from OCR of the figure and alias matching: LRP6, LRP5, CDH1, SRC, RHO, GSK3B, APC, CTNNB1

Caption: Increased matrix stiffness can affect cells in different signaling pathways in colorectal cancer (CRC). Increased matrix stiffness can induce the activation of Wnt/β-catenin pathway in CRC cells, then 1) promote the translocation of β-catenin into the nucleus, and initiate a series of changes in gene level, leading to the proliferation and metastasis of CRC cells, 2) Promote the detachment of β-catenin from E-cadherin, resulting in instability of cell-to-cell connections and promoting metastasis. An increase in matrix stiffness can also increase the translocation of YAP to the nucleus via the FAK/Src pathway, thereby altering the characteristics of the tumor stem cells. The increase in matrix stiffness also promotes the conversion of Rho GDP to Rho GTPases. The activation of Rho 1) induces myocardin-related transcription factor A (MRTF-A) to remove G-actin, enter the nucleus to participate in a series of regulation, and 2) increase the myosin light chain kinase (MLCK) and promote cell contraction. Black arrows indicate events in which a series of effects of matrix stiffness on the cellular pathway occur.
